Organism: Escherichia coli O127:H6 (strain E2348/69 / EPEC)

Sub-pathway: dimethylallyl diphosphate from (2E)-4-hydroxy-3-methylbutenyl diphosphate
Step 1 of 1: 4-hydroxy-3-methylbut-2-enyl diphosphate reductase, gene ispH (E2348C_0029), UniProt B7UI74, EC 1.17.7.4
  isopentenyl diphosphate + 2 oxidized [2Fe-2S]-[ferredoxin] + H2O = (2E)-4-hydroxy-3-methylbut-2-enyl diphosphate + 2 reduced [2Fe-2S]-[ferredoxin] + 2 H(+) [RHEA:24488]
  dimethylallyl diphosphate + 2 oxidized [2Fe-2S]-[ferredoxin] + H2O = (2E)-4-hydroxy-3-methylbut-2-enyl diphosphate + 2 reduced [2Fe-2S]-[ferredoxin] + 2 H(+) [RHEA:24825]
  Cofactors: [4Fe-4S] cluster
  Evidence for the pathway: by sequence model

Sub-pathway: dimethylallyl diphosphate from isopentenyl diphosphate
Step 1 of 1: Isopentenyl-diphosphate Delta-isomerase, gene idi (E2348C_3142), UniProt B7UHT8, EC 5.3.3.2
  isopentenyl diphosphate = dimethylallyl diphosphate [RHEA:23284]
  Cofactors: Mg(2+), Mn(2+)
  Location: Cytoplasm
  Evidence for the pathway: by sequence model

Pathway: dimethylallyl diphosphate biosynthesis (isoprenoid biosynthesis) in Escherichia coli O127:H6 (strain E2348/69 / EPEC).
